L-glutamate gamma-semialdehyde dehydrogenase
Rhea reaction RHEA:24882

Enzyme classification: EC 1.2.1.88, L-glutamate gamma-semialdehyde dehydrogenase
Equation: (S)-1-pyrroline-5-carboxylate + NADP(+) + 2 H2O = L-glutamate + NADPH + H(+)
Left side:
- (S)-1-pyrroline-5-carboxylate: CHEBI:17388; formula C5H6NO2, charge -1; SMILES O=C([O-])[C@@H]1CCC=N1
- NADP(+) [NADP(3−)]: CHEBI:58349; formula C21H25N7O17P3, charge -3; SMILES NC(=O)c1ccc[n+]([C@@H]2O[C@H](COP(=O)([O-])OP(=O)([O-])OC[C@H]3O[C@@H](n4cnc5c(N)ncnc54)[C@H](OP(=O)([O-])[O-])[C@@H]3O)[C@@H](O)[C@H]2O)c1
- 2 x H2O [water]: CHEBI:15377; formula H2O, charge 0; SMILES O
Right side:
- L-glutamate [L-glutamate(1−)]: CHEBI:29985; formula C5H8NO4, charge -1; SMILES [NH3+][C@@H](CCC(=O)[O-])C(=O)[O-]
- NADPH [NADPH(4−)]: CHEBI:57783; formula C21H26N7O17P3, charge -4; SMILES NC(=O)C1=CN([C@@H]2O[C@H](COP(=O)([O-])OP(=O)([O-])OC[C@H]3O[C@@H](n4cnc5c(N)ncnc54)[C@H](OP(=O)([O-])[O-])[C@@H]3O)[C@@H](O)[C@H]2O)C=CC1
- H(+) [hydron]: CHEBI:15378; formula H, charge 1; SMILES [H+]
Reaction SMILES (left to right): [H][C@@]1(C(=O)[O-])CCC=N1.NC(=O)C1=CC=C[N+]([C@@H]2O[C@H](COP(=O)([O-])OP(=O)([O-])OC[C@H]3O[C@@H](N4C=NC5=C4N=CN=C5N)[C@H](OP(=O)([O-])[O-])[C@@H]3O)[C@@H](O)[C@H]2O)=C1.[H]O[H].[H]O[H]>>[NH3+][C@@H](CCC(=O)[O-])C(=O)[O-].NC(=O)C1=CN([C@@H]2O[C@H](COP(=O)([O-])OP(=O)([O-])OC[C@H]3O[C@@H](N4C=NC5=C4N=CN=C5N)[C@H](OP(=O)([O-])[O-])[C@@H]3O)[C@@H](O)[C@H]2O)C=CC1.[H+]
Status: approved, chemically balanced.
Cross-references: KEGG R00708
Comment: Multi-step reaction: RHEA:30235 + RHEA:68412

Literature: PMID:17554163
